high affinity immunoglobulin gamma Fc receptor I
KEGG ortholog K06498
Symbol: FCGR1A, CD64

Pathways:
* Phagosome (map04145)
* Osteoclast differentiation (map04380)
* Neutrophil extracellular trap formation (map04613)
* Hematopoietic cell lineage (map04640)
* Fc gamma R-mediated phagocytosis (map04666)
* Leishmaniasis (map05140)
* Staphylococcus aureus infection (map05150)
* Tuberculosis (map05152)
* Transcriptional misregulation in cancer (map05202)
* Acute myeloid leukemia (map05221)
* Systemic lupus erythematosus (map05322)

Functional classification:
* KEGG Orthology (KO) > Brite Hierarchies > Protein families: genetic information processing > Membrane trafficking
* KEGG Orthology (KO) > Brite Hierarchies > Protein families: signaling and cellular processes > CD molecules
* Membrane trafficking > Endocytosis > Phagocytosis > Fc receptors
* CD molecules > Proteins

Genes in model organisms:
* Homo sapiens (human): FCGR1A
* Mus musculus (house mouse): Fcgr1
* Rattus norvegicus (rat): Fcgr1a

Cross-references:
* GO: 0019770

References:
* Allen JM and Seed B. Nucleotide sequence of three cDNAs for the human high affinity Fc receptor (FcRI). Nucleic Acids Res 16:11824 (1988) PMID:2974947
* Fossati G et al. Fcgamma receptors in autoimmune diseases. Eur J Clin Invest 31:821-31 (2001) doi:10.1046/j.1365-2362.2001.00881.x
